peroxidase (EC 1.11.1.7): catalytic mechanism

Horseradish peroxidase C (HRPC) is the most studied member of the class III peroxidases. These enzymes occur in higher plants and catalyse the oxidation of phenolic compounds to phenol radicals using hydrogen peroxide which is reduced to water. Since plant peroxidases generally have broad substrate specificity and produce highly reactive radical products which can participate in non-enzymatic reactions, the biological functions of these enzymes have been difficult to verify. They have been proposed to have roles in lignin production and cell wall formation, for example by catalysing the formation of monolignol radicals which subsequently polymerise to lignin, and by catalysing cell wall cross-linking reactions involving ferulic acid.
Reference protein: Peroxidase C1A, PRXC1A (P00433) of Armoracia rusticana (Horseradish) (Armoracia laphatifolia)
Reaction: hydrogen peroxide (CHEBI:16240) + 2 phenol (CHEBI:15882) => 2 water (CHEBI:15377) + 2 phenolic radical (CHEBI:137811)

Catalytic residues:
- Arg68 (Arg38 in PDB 7atj chain A, CATH 1.10.520.10): electrostatic stabiliser, hydrogen bond acceptor, hydrogen bond donor, proton acceptor, proton donor
- His72 (His42 in PDB 7atj chain A, CATH 1.10.520.10): electrostatic stabiliser, hydrogen bond acceptor, hydrogen bond donor, proton acceptor, proton donor
- His200 (His170 in PDB 7atj chain A, CATH 1.10.420.10): metal ligand
- Asn100 (Asn70 in PDB 7atj chain A, CATH 1.10.520.10): electrostatic stabiliser, hydrogen bond acceptor, increase acidity, increase basicity

Mechanism proposal 1 (rating 2 of 3): The reaction occurs in three steps: The enzyme is first oxidised by hydrogen peroxide and is then reduced in two sequential one-electron transfer steps from reducing substrates (typically small molecule phenol derivatives). The mechanism of the first step is believed to be common to all haem peroxidases. HOOH is deprotonated by a water molecule which is deprotonated by His 42 to produce singly ionised Fe(III)-coordinated peroxide. The O-O bond of the coordinated peroxide is now heterolytically cleaved to generate an Fe(IV)=O species and a hydroxide ion, which is protonated by His 42. Arg 38 is though to promote the reaction by stabilising negative charge in the transient Fe(III)-OOH intermediate and associated transition states. In the second step, a reducing phenol substrate binds to the active site and transfers an electron to haem and a proton to His 42. The proton transfer is thought to occur via an active site water molecule, and is proposed to be assisted by Arg 38 which forms a hydrogen bond to the substrate phenolic oxygen. The product radical now dissociates from the active site and a second reducing phenol substrate is bound. This second reducing substrate transfers an electron to the haem, and a proton (via an active site water) to the Fe-coordinated O atom. This is accompanied by proton transfer from His 42 to the Fe-coordinated oxygen, so that the overall result is formation of a water molecule and regeneration of the resting state haem Fe(III).
Step 1. His42 deprotonates a water molecule which deprotonates hydrogen peroxide. The resulting anion coordinates to the Fe(III) centre of Hem350, displacing water and forming Cpd0.
Step 2. The O-O bond of Cpd0 undergoes heterolytic cleavage and the resulting hydroxide is protonated by His42. The porphryin ring and Fe(III) donate an electron each to the oxygen bound to the metal.
Step 3. His42 deprotonates water, which then deprotonates the phenolic derivative substrate. The phenolate transfers an electron to the porphyrin ring, forming a phenolic radical and Cpd1.
Step 4. The oxygen of Cpd1 is protonated by water, which is in turn protonated by His42.
Step 5. The porphyrin ring transfers an electron to the Fe(IV) centre to give an isomer of Cpd1.
Step 6. Arg38 transfers a proton to the oxygen of Cpd1.
Step 7. Upon binding of the second phenol derivative, Arg38 deprotonates Cpd2. The doubly-protonated form of Cpd2 is less stable in the presence of the phenol derivative than in the presence of the phenolic radical. Therefore when the phenolic radical product dissociates and the phenolic derivative substrate associates, there is proton transfer to form the more stable isomer of Cpd2.
Step 8. His42 deprotonates water, which then deprotonates the phenolic derivative substrate. The phenolate transfers an electron to the porphyrin ring radical, forming a phenolic radical.
Step 9. The metal-bound hydroxide is protonated by water, which is in turn protonated by His42.
Chemical components: native state of cofactor regenerated, radical propagation, overall product formed, native state of enzyme regenerated, proton relay, proton transfer, electron transfer, radical formation, redox reaction, intermediate formation, cofactor used, coordination to a metal ion, heterolysis, overall reactant used, decoordination from a metal ion, rate-determining step
References: (PMID:20345187); (PMID:11356134); (PMID:12351824); (PMID:10574977)

Mechanism proposal 2 (rating 2 of 3): The reaction occurs in three steps: The enzyme is first oxidised by hydrogen peroxide and is then reduced in two sequential one-electron transfer steps from reducing substrates (typically small molecule phenol derivatives). The mechanism of the first step is believed to be common to all haem peroxidases. HOOH is deprotonated by His 42 to produce singly ionised Fe(III)-coordinated peroxide. The O-O bond of the coordinated peroxide is now heterolytically cleaved to generate an Fe(IV)=O species and a hydroxide ion, which is protonated by His 42. Arg 38 is though to promote the reaction by stabilising negative charge in the transient Fe(III)-OOH intermediate and associated transition states. In the second step, a reducing phenol substrate binds to the active site and transfers an electron to haem and a proton to His 42. The proton transfer is thought to occur via an active site water molecule, and is proposed to be assisted by Arg 38 which forms a hydrogen bond to the substrate phenolic oxygen. The product radical now dissociates from the active site and a second reducing phenol substrate is bound. This second reducing substrate transfers an electron to the haem, and a proton (via an active site water) to the Fe-coordinated O atom. This is accompanied by proton transfer from His 42 to the Fe-coordinated oxygen, so that the overall result is formation of a water molecule and regeneration of the resting state haem Fe(III).
Step 1. His42 deprotonates hydrogen peroxide. The resulting anion coordinates to the Fe(III) centre of Hem350, displacing water and forming Cpd0.
Step 2. The O-O bond of Cpd0 undergoes heterolytic cleavage and the resulting hydroxide is protonated by His42. The porphryin ring and Fe(III) donate an electron each to the oxygen bound to the metal.
Step 3. His42 deprotonates water, which then deprotonates the phenolic derivative substrate. The phenolate transfers an electron to the porphyrin ring, forming a phenolic radical and Cpd1.
Step 4. The oxygen of Cpd1 is protonated by water, which is in turn protonated by His42.
Step 5. The porphyrin ring transfers an electron to the Fe(IV) centre to give an isomer of Cpd1.
Step 6. Arg38 transfers a proton to the oxygen of Cpd1.
Step 7. Upon binding of the second phenol derivative, Arg38 deprotonates Cpd2. The doubly-protonated form of Cpd2 is less stable in the presence of the phenol derivative than in the presence of the phenolic radical. Therefore when the phenolic radical product dissociates and the phenolic derivative substrate associates, there is proton transfer to form the more stable isomer of Cpd2.
Step 8. His42 deprotonates water, which then deprotonates the phenolic derivative substrate. The phenolate transfers an electron to the porphyrin ring radical, forming a phenolic radical.
Step 9. The metal-bound hydroxide is protonated by water, which is in turn protonated by His42.
Chemical components: native state of cofactor regenerated, radical propagation, bimolecular nucleophilic substitution, overall product formed, proton relay, native state of enzyme regenerated, rate-determining step, electron transfer, radical formation, redox reaction, intermediate formation, cofactor used, coordination to a metal ion, heterolysis, overall reactant used, decoordination from a metal ion, proton transfer
References: (PMID:17044722); (PMID:16722763); (PMID:10574977); (PMID:11356134); (PMID:12351824)
